Clinical utility of pharmacogenomics in the management of hepatitis C.
Clinical utility of pharmacogenomics in the management of hepatitis C. Julieta Trinks, et al. Pharmgenomics Pers Med. 2014;7:339-347. PMC4222698, Figure 1

Hypothetical role of favorable IL28B and IFNL4 genotypes in the response to IFN therapy.Notes: (A) When the innate immune system, including the RIG-I–IFIH1 pathway, detects the presence of HCV RNA, the adaptor protein MAVS stimulates expression and secretion of IFN-α, IFN-β, and IFN-λ. In individuals with the favorable IFNL4 genotype, the TT allele creates a frame shift in the gene which inactivates protein expression. In individuals with the favorable IL28B genotype (rs12979860 CC), HCV RNA seems to induce only weak expression of IFN-λ3. (B) IFN-α and IFN-β are recognized by IFNAR, whereas IFN-λ binds to the IL10R-IFNλR receptor complex. Both receptors trigger the JAK-STAT pathway, which induces translocation of an ISGF complex to the nucleus, where it binds to the IFN-stimulated response elements of multiple ISGs. In individuals with the rs12979860 CC genotype, low levels of IFN-λ and therefore weak ISG expression are observed. Despite the fact that this response might be enough to clear the virus at low viral loads, high viral loads can accumulate in the patient. (C) During treatment with IFN-α, the cell is more sensitive to IFN. (D) Therefore, IFN signal transduction is unrestrained and a strong ISG stimulation is detected. Consequently, a more vigorous therapeutic response is developed and the virus can be successfully eliminated. Reprinted by permission from Macmillan Publishers Ltd: Nature Reviews Gastroenterology and Hepatology, Hayes CN, Imamura M, Aikata H, Chayama K. Genetics of IL28B and HCV – response to infection and treatment. 2012;9(7):406–417, copyright © 2012.Abbreviations: HCV, hepatitis C virus; IFN, interferon; IFIH1, IFN-induced helicase C domain-containing protein 1; IFNAR, IFN-α/β receptor 1; IFNL4, interferon lambda 4; L10R, IL-10 receptor; IL28B, interleukin 28B; IFNλR, IFNλ receptor; IP-10, IFN-γ-inducible protein 10; IRF, IFN regulatory factor; ISG, IFN-stimulated gene; ISGF, IFN-stimulated gene factor; JAK, Janus kinase; MAVS, mitochondrial antiviral-signaling protein; MXA, myxovirus resistance protein 1 (also known as MX1); OAS, 2′5′-oligoadenylate synthase; PIAS, protein inhibitor of activated STAT; PKR, protein kinase RNA-activated (also known as EIF2AK2); RIG-I, retinoic-acid inducible protein I; SNP, single-nucleotide polymorphism; SOCS3, suppressor of cytokine signaling 3; STAT, signal transducer and activator of transcription; Tyk2, tyrosine kinase 2.

Possible Homo sapiens genes, matched automatically to the figure's text: RIGI, MAVS, TYK2, IRF3, JAK1, IFNL4, STAT2, IRF7, IRF9, KY, SOCS3, IFNAR2
